Type: protein
Organism: Homo sapiens

Curated causal relations that act on it:
CEBPD (CCAAT/enhancer-binding protein delta) increases the expression of [this protein] by transcriptional regulation (indirect).
  Evidence (PMID 23028973; Mus musculus, macrophage): CEBPD activated in macrophages played a functional role in promoting the tube formation of endothelial cells and the migration and proliferation of synoviocytes. In vivo DNA binding assays and reporter assays showed that CEBPD up-regulated [this protein], CXCL1, IL23A and TNFAIP6 transcripts through direct binding to their promoter regions.

NfKb-p65/p50 (complex: NFKB1, RELA) increases the expression of [this protein] by transcriptional regulation.
  Evidence (PMID 31561620; Homo sapiens, pancreatic cancer cell): [this protein] is a NF-κB target gene in PDAC cells.
  Evidence (PMID 22319003): Combined stimulation with IL-6, sIL-6R, and IL-17 increased the recruitment of phosphorylated NF-B to the [this protein] promoter, increased binding of coactivators such as p300 and CBP, and enhanced H3 and H4 histone acetylation, consistent with a transcriptionally active gene.

hsa-miR-21-5p (microRNA) represses the expression of [this protein] by post transcriptional regulation.
  Evidence (PMID 22099878; Homo sapiens, SW-480 cell): As miR-21 regulates the expression of a luciferase construct which contains the 30UTR of [this protein] mRNA, we suggest that miR-21 regulates [this protein] gene expression by a regulatory element present in the 3UTR of [this protein] mRNA.
  Evidence (PMID 22001440; Homo sapiens, SiHa cell): MiR-21 may suppress gene expression through miR-21-binding sequences at the 3′-UTR of [this protein] gene . This suggests that miR-21 represses [this protein] expression by targeting the 3′UTR.

Regulated entity: CCL20
Identifier: P78556
Protein name: C-C motif chemokine 20